Operon: ytjB-lplA
Species: Escherichia coli K-12 MG1655
Database: RegulonDB 14.5
Location: 4623101-4624789, reverse strand
Promoter sequences: the transcription start is the capital letter

Genes in order:
1. ytjB (b4387): probable inner membrane protein Smp
2. lplA (b4386): lipoate—protein ligase A

Transcription units:
- ytjB, lplA, from promoter ytjBp, start -10 from ytjB, sequence taacgcatgaggctaccttgtatccattgcttctggcaacattaagtctcaaattttcaaAgggtggaagatggctcgcac. Weak evidence, PMID 31964733.
